MNXR174358: beta-L-rhamnoside rhamnohydrolase

Reaction: Beta-L-Rhamnosides + H2O = beta-L-rhamnose + RH
Not balanced or not checked.
Compounds:
- Beta-L-Rhamnosides (MNXM491984; seedM:cpd22456), C6H11O5*, charge 0, SMILES [*]O[C@H]1O[C@@H](C)[C@H](O)[C@@H](O)[C@H]1O
- H2O (WATER; mnx:WATER), H2O, charge 0, SMILES [H]O[H]
- beta-L-rhamnose (MNXM5074; chebi:27586), C6H12O5, charge 0, SMILES C[C@@H]1O[C@H](O)[C@H](O)[C@H](O)[C@H]1O
- RH (MNXM681118; seedM:cpd28035), *, charge 0, SMILES [*]
EC numbers: 3.2.1.43 (beta-L-rhamnosidase)

The same reaction in each source database:
- ModelSEED rxn17963 (beta-L-rhamnoside rhamnohydrolase; 3.2.1.43-RXN.c; beta-L-rhamnosidase): H2O + Beta-L-Rhamnosides = beta-L-Rhamnose + RH
